UraR regulon
Ralstonia solanacearum GMI1000, RegPrecise 3

Biological process: Pyrimidine utilization
Effector: Uracil
Regulator family: GntR/Others
Regulator locus tag: RS01487
Regulog: UraR - Ralstonia
Regulator type: Transcription factor
Size: 6 genes in 2 operons
Method: comparative genomics reconstruction; positions are relative to the first gene's start codon

Regulated operons:
- pucM. Sites: CCTGTTGACAAT at -317 (score 4); ATTGTCAACAAA at -285 (score 5.2). Genes: pucM (RS01488): 5-hydroxyisourate hydrolase (HIUHase).
- uraR-pbuT-atzB-COG0726-uraO. Sites: TTTGTTGACAAT at -93 (score 5.2); ATTGTCAACAGG at -61 (score 4). Genes: uraR (RS01487): Predicted transcriptional regulator for pyrimidine utilization, GntR family; pbuT (RS01486): Xanthine/uracil permease; atzB (RSc2119): Guanine deaminase (EC 3.5.4.3); COG0726 (RS01484): putative polysaccharide deacetylase family protein; uraO (RS01483): Urate oxidase (EC 1.7.3.3).
